Ligand: neoceptin-3
Type: synthetic organic

Targets:
lymphocyte antigen 96 [LY96] (agonist, binding; human; PMID 26831104)
TLR4 [TLR4] (agonist; human; PMID 26831104)